L-362,855
Type: peptide

Targets:
- SST1 receptor [SSTR1] (agonist, full agonist; pKi 6.1-6.2; human; PMID 9650799, 10598788)
- SST2 receptor [SSTR2] (agonist, full agonist; pKi 8.4-8.8; human; PMID 9650799, 10598788, 9652348)
- SST2 receptor [Sstr2] (agonist, full agonist; pKi 7.9; rat; PMID 9600011)
- SST2 receptor [Sstr2] (agonist, full agonist; pKi 7.0-8.5; mouse; PMID 9600011)
- SST3 receptor [SSTR3] (agonist, full agonist; pKi 7.6-8.3; human; PMID 9650799, 10598788)
- SST4 receptor [SSTR4] (agonist, full agonist; pKi 6.8-7.3; human; PMID 9650799, 10598788)
- SST5 receptor [Sstr5] (agonist, full agonist; pKi 7.3; rat; PMID 9600011)
- SST5 receptor [Sstr5] (agonist, full agonist; pKi 7.7-8.7; mouse; PMID 10818261)
- SST5 receptor [SSTR5] (agonist, full agonist; pKi 7.2-9.2; human; PMID 9650799, 10598788, 9600011, 9652348)